MNXR172213: penicillopepsin

Reaction: p-Nitrophenylalanylamide (MNXM1099691) + N-acetyl-L-lysine (MNXM587476) = N-Acetyl-Lys-p-nitrophenylalanyl-amide (MNXM1099692) + H2O (WATER)
Not balanced or not checked.
Compounds:
- p-Nitrophenylalanylamide (MNXM1099691; sabiorkM:30132)
- N-acetyl-L-lysine (MNXM587476; chebi:61512), C8H16N2O3, charge 0, SMILES CC(=O)N[C@@H](CCCC[NH3+])C(=O)[O-]
- N-Acetyl-Lys-p-nitrophenylalanyl-amide (MNXM1099692; sabiorkM:30133)
- H2O (WATER; mnx:WATER), H2O, charge 0, SMILES [H]O[H]
EC numbers: 3.4.23.20 (penicillopepsin)

The same reaction in each source database:
- SABIO-RK 14327: H2O + N-Acetyl-Lys-p-nitrophenylalanyl-amide = N-Acetyl-L-lysine + p-Nitrophenylalanylamide
